Relations between molecules in a Homo sapiens pathway from PathBank.
The pairs below are inferred automatically from reactions and complexes. Any citations are for those, not for the pair itself.

- ATP is used to produce adenosine 5'-monophosphate, diphosphate(4-).

Genes (0): 
Small molecules (3): ATP; adenosine 5'-monophosphate; diphosphate(4-)

Pathway: Tobramycin Action Pathway